CTP synthase (pyrG, PA3637); also called CTP synthetase, UTP--ammonia ligase

Organism: Pseudomonas aeruginosa PAO1
General function: Involved in CTP synthase activity
Specific function: Catalyzes the ATP-dependent amination of UTP to CTP with either L-glutamine or ammonia as the source of nitrogen

Gene Ontology
Function: catalytic activity; CTP synthase activity; ligase activity; ligase activity, forming carbon-nitrogen bonds
Process: cellular nitrogen compound metabolic process; metabolic process; nitrogen compound metabolic process; nucleobase, nucleoside and nucleotide metabolic process; nucleobase, nucleoside, nucleotide and nucleic acid metabolic process; nucleoside phosphate metabolic process; nucleotide metabolic process; pyrimidine nucleotide biosynthetic process; pyrimidine nucleotide metabolic process